butachlor
Oncorhynchus mykiss, Comparative Toxicogenomics Database, MeSH C054409

Butachlor results in decreased expression of mRNA:
- BOULE (PMID 26027538)

Effects on cell and tissue processes:
- butachlor results in increased negative regulation of meiotic cell cycle, in Testis (PMID 26027538)
- butachlor results in increased organ growth, in Liver (PMID 26027538)
- butachlor results in decreased positive regulation of testosterone secretion, in Serum (PMID 26027538)
- butachlor results in decreased spermatid differentiation, in Testis (PMID 26027538)
